Reaction: protein-N6,N6-dimethyl-L-lysine,2-oxoglutarate:oxygen oxidoreductase
KEGG reaction R09510

## Equation
Protein N6,N6-dimethyl-L-lysine + 2-Oxoglutarate + Oxygen <=> Protein N6-methyl-L-lysine + Succinate + Formaldehyde + CO2

## Compounds
Oxygen (C00007, O2)
CO2 (C00011, CO2)
2-Oxoglutarate (C00026, C5H6O5)
Succinate (C00042, C4H6O4)
Formaldehyde (C00067, CH2O)
Protein N6-methyl-L-lysine (C05544, C8H15N3O2R2)
Protein N6,N6-dimethyl-L-lysine (C05545, C9H17N3O2R2)

## Substrate-product pairs
Protein N6-methyl-L-lysine / Protein N6,N6-dimethyl-L-lysine (RC00181)
Formaldehyde / Protein N6,N6-dimethyl-L-lysine (RC00185)

## Enzymes
[histone H3]-dimethyl-L-lysine36 demethylase (EC 1.14.11.27)
[histone H3]-dimethyl-L-lysine9 demethylase (EC 1.14.11.65)
[histone H3]-trimethyl-L-lysine9 demethylase (EC 1.14.11.66)
[histone H3]-trimethyl-L-lysine4 demethylase (EC 1.14.11.67)
[histone H3]-trimethyl-L-lysine27 demethylase (EC 1.14.11.68)
[histone H3]-trimethyl-L-lysine36 demethylase (EC 1.14.11.69)

## Comment
the first step of two-step reaction (see R10056, R09510+R09511)
the second step of two-step reaction (see R12459, R12460+R09510)
the second step of three-step reaction (see R12461, R12460+R09510+R09511)

## Cross-references
RHEA: 61951
